Homologous recombination
Gallus gallus pathway, WikiPathways WP804
This pathway was inferred from Homo sapiens pathway WP186(r29610)] with a 88% conversion rate.
Classified as: homologous recombination pathway of double-strand break repair

Homologous recombination, also known as general recombination, is a type of genetic recombination in which nucleotide sequences are exchanged between two similar or identical strands of DNA.

Source: Wikipedia

Steps of the pathway (the order is not curated; it follows the arrows of the diagram):
1. RAD52_CHICK -- NP_989607.1
2. Strand invasion leads to RA54B_CHICK

Also drawn, without a connecting line: (NP_001006284.1, POLD4, POLD1, POLD2); (NBN_CHICK, MRE11_CHICK, Q5W4T6_CHICK); ATM; RFA1_CHICK; RAD51_CHICK; NP_989607.1; RAD52_CHICK; RA54B_CHICK

Gene products (13): NP_001006284.1, RAD51_CHICK, NP_989607.1, RFA1_CHICK, NBN_CHICK, RAD52_CHICK, POLD4, ATM, RA54B_CHICK, MRE11_CHICK, POLD1, POLD2, Q5W4T6_CHICK

Diagram labels: Damaged chromatid; Sister chromatid; MRN complex
References:
- Bruce Alberts et al. (2002) Molecular Biology of the Cell, 4th edition http://www.ncbi.nlm.nih.gov/bookshelf/br.fcgi?book=mboc4&part=A747#A845. ISBN 9780815332183